# tight adherence protein C
KEGG ortholog K12511
Symbol: tadC

Pathways
- Two-component system (map02020)

Functional classification
- KEGG Orthology (KO) > Brite Hierarchies > Protein families: signaling and cellular processes > Secretion system
- Secretion system > Type II secretion system > Tight adherence (Tad) export apparatus

Genes in model organisms
- Mycobacterium tuberculosis H37Rv: Rv3657c
- Pseudomonas aeruginosa PAO1: tadC

Cross-references
- COG: COG2064
- TC: 3.A.7.15 9.A.47.1 9.A.47.2

References
- Nika JR et al. Haemophilus ducreyi requires the flp gene cluster for microcolony formation in vitro. Infect Immun 70:2965-75 (2002) doi:10.1128/IAI.70.6.2965-2975.2002
